naphthalene 1,2-dioxygenase subunit alpha
KEGG ortholog K14579
Symbol: nahAc, ndoB, nbzAc, dntAc
EC: 1.14.12.12, 1.14.12.23, 1.14.12.24

Reactions catalysed
Naphthalene + Oxygen + NADH + H+ <=> cis-1,2-Dihydronaphthalene-1,2-diol + NAD+ (R02968)
Fluorene + Oxygen + NADH + H+ <=> Fluoren-9-ol + NAD+ + H2O (R05422)
Fluorene + Oxygen + NADH + H+ <=> (+)-(3S,4R)-cis-3,4-Dihydroxy-3,4-dihydrofluorene + NAD+ (R05423)
Ethylbenzene <=> Styrene + 2 H+ (R05424)
Ethylbenzene + Oxygen + NADH + H+ <=> (S)-1-Phenylethanol + NAD+ + H2O (R05425)
(S)-1-Phenylethanol + Oxygen + NADH + H+ <=> Acetophenone + NAD+ + 2 H2O (R05426)
2 Acetophenone + Oxygen <=> 2 2-Hydroxyacetophenone (R05427)
1-Methylnaphthalene + Oxygen + NADH + H+ <=> cis-1,2-Dihydroxy-1,2-dihydro-8-methylnaphthalene + NAD+ (R06909)
(2-Naphthyl)methanol + Oxygen + NADH + H+ <=> cis-1,2-Dihydroxy-1,2-dihydro-7-hydroxymethylnaphthalene + NAD+ (R06930)
2-Methylnaphthalene + Oxygen + NADH + H+ <=> cis-1,2-Dihydroxy-1,2-dihydro-7-methylnaphthalene + NAD+ (R06937)
Anthracene + Oxygen + NADH + H+ <=> Anthracene-cis-1,2-dihydrodiol + NAD+ (R07704)
Nitrobenzene + Oxygen + NADH + H+ <=> Catechol + Nitrite + NAD+ (R07706)
Benzo[a]pyrene + Oxygen + NADH + H+ <=> Benzo[a]pyrene-cis-9,10-dihydrodiol + NAD+ (R09159)
2,4-Dinitrotoluene + NADH + Oxygen + H+ <=> 4-Methyl-5-nitrocatechol + NAD+ + Nitrite (R09233)

Pathways
Polycyclic aromatic hydrocarbon degradation (map00624)
Naphthalene degradation (map00626)
Aminobenzoate degradation (map00627)
Nitrotoluene degradation (map00633)
Ethylbenzene degradation (map00642)
Metabolic pathways (map01100)
Microbial metabolism in diverse environments (map01120)
Degradation of aromatic compounds (map01220)

Modules
Naphthalene degradation, naphthalene => salicylate (M00534)

Functional classification
Enzymes > 1. Oxidoreductases > 1.14  Acting on paired donors, with incorporation or reduction of molecular oxygen > 1.14.12  With NADH or NADPH as one donor, and incorporation of two atoms of oxygen into the other donor > 1.14.12.12  naphthalene 1,2-dioxygenase
Enzymes > 1. Oxidoreductases > 1.14  Acting on paired donors, with incorporation or reduction of molecular oxygen > 1.14.12  With NADH or NADPH as one donor, and incorporation of two atoms of oxygen into the other donor > 1.14.12.23  nitroarene dioxygenase
Enzymes > 1. Oxidoreductases > 1.14  Acting on paired donors, with incorporation or reduction of molecular oxygen > 1.14.12  With NADH or NADPH as one donor, and incorporation of two atoms of oxygen into the other donor > 1.14.12.24  2,4-dinitrotoluene dioxygenase
Dioxygenases [br01602.html] > Dioxygenases in aromatic ring cleavage

Cross-references
GO: 0018625

References
Simon MJ et al. Sequences of genes encoding naphthalene dioxygenase in Pseudomonas putida strains G7 and NCIB 9816-4. Gene 127:31-7 (1993) PMID:8486285
Dennis JJ and Zylstra GJ. Complete sequence and genetic organization of pDTG1, the 83 kilobase naphthalene degradation plasmid from Pseudomonas putida strain NCIB 9816-4. J Mol Biol 341:753-68 (2004) doi:10.1016/j.jmb.2004.06.034
Lessner DJ et al. Molecular characterization and substrate specificity of nitrobenzene dioxygenase from Comamonas sp. strain JS765. Appl Environ Microbiol 68:634-41 (2002) doi:10.1128/AEM.68.2.634-641.2002
Suen WC et al. 2,4-Dinitrotoluene dioxygenase from Burkholderia sp. strain DNT: similarity to naphthalene dioxygenase. J Bacteriol 178:4926-34 (1996) PMID:8759857
